Pathway figure: Immune-suppressive effects of C3a/C3aR signaling in the TME
Paper: Targeting C3a and C5a Signaling—A Game Changer for Cancer Therapy?. Hunter Hudgins, et al. Biology (Basel). 2025 Nov;14(11). PMC12649891, F3
Text mining of the figure suggests these Homo sapiens genes: GFAP, TNF, CD4

Caption: Immune-suppressive effects of C3a/C3aR signaling in the TME. (a) C3a in the TME attracts M2 macrophages that express the C3aR receptor promoting tumor progression. A therapeutic approach would block the signal between C3a and C3aR to decrease the migration of M2 macrophages to the TME. (b) Two pathways were displayed through which C3a/C3aR signaling enhances the ability of astrocytes to promote tumor growth through increased GFAP and TNF-α. A potential treatment, such as SB290157, a C3aR antagonist, could be utilized to block C3a/C3aR signaling inhibiting GFAP and TNF-α expression from astrocytes. (c) C3a/C3aR and C5a/C5aR signaling inhibit IL-10 production by CD8+ T cells. SB290157 and PMX205 inhibited anaphylatoxins’ signaling from blocking the IL-10 production of CD8+ T cells, resulting in a potential therapeutic approach. (d) C3a/C3aR signaling results in decreased neutrophils and CD4+ T cells within the TME and an increased number of macrophages, resulting in tumor growth. A potential treatment could be used to inhibit C3a/C3aR signaling, thus increasing the number of neutrophils and CD4+ T cells within the TME while decreasing macrophages to diminish tumor growth. ↓: decrease; ↑: increase. The figure was created with BioRender.com
